Interleukin‐17 and ischaemic stroke
Interleukin‐17 and ischaemic stroke. Qiaohui Zhang, et al. Immunology. 2021 Feb;162(2):179-193. PMC7808154, F2

The IL‐17A signalling pathway. IL‐17 binds to its receptor, which is composed of IL17RA and IL‐17RC. Upon ligand binding, activated Act1 phosphorylated TRAF6 and triggers the transcription of TRAF6‐dependent target genes such as NF‐κB, CEBP and MAPK/AP‐1. The IL17A signalling pathway is regulated by many molecules, including TRAF family, HuR and so on. TRAF2‐TRAF5 complex and HuR stabilize the mRNA of IL‐17A target genes and contribute to the pathogenesis of stroke, while TRAF3 and TRAF4 seem to play a negative role. TRAF3 competes with Act1 to IL‐17R, while TRAF4 competes with TRAF6 for Act1. Besides, ERK1/2 and GSK‐3β phosphorylate the Thr188 and Thr179 of C/EBPβ, in turn, inhibits of CEBP pathway. References in , , , .

Possible Homo sapiens genes, matched automatically to the figure's text: KY, FN1, TRAF6, TAB2, TAB3, EBP, GSK3B, TRAF2, TRAF5, TRAF3, TRAF4
